Category: Peroxisome membrane
Organism: Homo sapiens
Source: TopDB, membrane

Members (7):
ABCD1, ABCD3, PEX11A, PEX11G, PEX14, PEX16, TMEM35A